MNXR182415: 9,9'-dicis-zeta-carotene desaturase

Reaction: 7,7',9,9'-tetra-cis-lycopene (MNXM1094326) + plastoquinol A (MNXM680680) = 7,9,9'-tri-cis-neurosporene (MNXM1370533) + plastoquinone-9 (MNXM732531)
Not balanced or not checked.
Compounds:
- 7,7',9,9'-tetra-cis-lycopene (MNXM1094326; chebi:62466), C40H56, charge 0, SMILES CC(C)=CCC/C(C)=C/C=C\C(C)=C/C=C/C(C)=C/C=C/C=C(C)/C=C/C=C(C)\C=C/C=C(\C)CCC=C(C)C
- plastoquinol A (MNXM680680; seedM:cpd29046)
- 7,9,9'-tri-cis-neurosporene (MNXM1370533; chebi:62463), C40H58, charge 0, SMILES CC(C)=CCC/C(C)=C/C=C\C(C)=C/C=C/C(C)=C/C=C/C=C(C)/C=C/C=C(/C)CC/C=C(\C)CCC=C(C)C
- plastoquinone-9 (MNXM732531; chebi:28377), C53H80O2, charge 0, SMILES CC(C)=CCC/C(C)=C/CC/C(C)=C/CC/C(C)=C/CC/C(C)=C/CC/C(C)=C/CC/C(C)=C/CC/C(C)=C/CC/C(C)=C/CC1=CC(=O)C(C)=C(C)C1=O
EC numbers: 1.3.5.6 (9,9'-di-cis-zeta-carotene desaturase)

The same reaction in each source database:
- ModelSEED rxn37619 (9,9'-dicis-zeta-carotene desaturase; RXN-11357.c.plantexp.CPDQT-459_PLASTOQUINONE-9): 2 H+ + Plastoquinone A + 7,9,9'-tricis-Neurosporene = 7,9,7',9'-Tetra-cis-lycopene + plastoquinol A
